IMP biosynthesis via de novo pathway in Bacillus anthracis

Class: Purine metabolism

Sub-pathway: 5-amino-1-(5-phospho-D-ribosyl)imidazole from N(2)-formyl-N(1)-(5-phospho-D-ribosyl)glycinamide
Step 1 of 2: Phosphoribosylformylglycinamidine synthase subunit PurL, gene purL (BA_0294), UniProt Q81ZH2, EC 6.3.5.3
  N(2)-formyl-N(1)-(5-phospho-beta-D-ribosyl)glycinamide + L-glutamine + ATP + H2O = 2-formamido-N(1)-(5-O-phospho-beta-D-ribosyl)acetamidine + L-glutamate + ADP + phosphate + H(+) [RHEA:17129]
  Location: Cytoplasm
  Function: Part of the phosphoribosylformylglycinamidine synthase complex involved in the purines biosynthetic pathway. Catalyzes the ATP-dependent conversion of formylglycinamide ribonucleotide (FGAR) and glutamine to yield formylglycinamidine ribonucleotide (FGAM) and glutamate. The FGAM synthase complex is composed of three subunits. PurQ produces an ammonia molecule by converting glutamine to glutamate. PurL transfers the ammonia molecule to FGAR to form FGAM in an ATP-dependent manner. PurS interacts with PurQ and PurL and is thought to assist in the transfer of the ammonia molecule from PurQ to PurL.
  Evidence for the pathway: by sequence model
Step 1 of 2: Phosphoribosylformylglycinamidine synthase subunit PurQ, gene purQ (BA_0293), UniProt Q81ZH3, EC 6.3.5.3, 3.5.1.2
  N(2)-formyl-N(1)-(5-phospho-beta-D-ribosyl)glycinamide + L-glutamine + ATP + H2O = 2-formamido-N(1)-(5-O-phospho-beta-D-ribosyl)acetamidine + L-glutamate + ADP + phosphate + H(+) [RHEA:17129]
  L-glutamine + H2O = L-glutamate + NH4(+) [RHEA:15889]
  Location: Cytoplasm
  Function: Part of the phosphoribosylformylglycinamidine synthase complex involved in the purines biosynthetic pathway. Catalyzes the ATP-dependent conversion of formylglycinamide ribonucleotide (FGAR) and glutamine to yield formylglycinamidine ribonucleotide (FGAM) and glutamate. The FGAM synthase complex is composed of three subunits. PurQ produces an ammonia molecule by converting glutamine to glutamate. PurL transfers the ammonia molecule to FGAR to form FGAM in an ATP-dependent manner. PurS interacts with PurQ and PurL and is thought to assist in the transfer of the ammonia molecule from PurQ to PurL.
  Evidence for the pathway: by sequence model
Step 2 of 2: Phosphoribosylformylglycinamidine cyclo-ligase, gene purM (BA_0296), UniProt Q81ZH0, EC 6.3.3.1
  2-formamido-N(1)-(5-O-phospho-beta-D-ribosyl)acetamidine + ATP = 5-amino-1-(5-phospho-beta-D-ribosyl)imidazole + ADP + phosphate + H(+) [RHEA:23032]
  Location: Cytoplasm
  Evidence for the pathway: by sequence model

Sub-pathway: 5-amino-1-(5-phospho-D-ribosyl)imidazole-4-carboxamide from 5-amino-1-(5-phospho-D-ribosyl)imidazole-4-carboxylate
Step 1 of 2: Phosphoribosylaminoimidazole-succinocarboxamide synthase, gene purC (BA_0291), UniProt Q81ZH5, EC 6.3.2.6
  5-amino-1-(5-phospho-D-ribosyl)imidazole-4-carboxylate + L-aspartate + ATP = (2S)-2-[5-amino-1-(5-phospho-beta-D-ribosyl)imidazole-4-carboxamido]succinate + ADP + phosphate + 2 H(+) [RHEA:22628]
  Evidence for the pathway: by sequence model

Sub-pathway: 5-formamido-1-(5-phospho-D-ribosyl)imidazole-4-carboxamide from 5-amino-1-(5-phospho-D-ribosyl)imidazole-4-carboxamide (10-formyl THF route)
Step 1 of 1: Bifunctional purine biosynthesis protein PurH, gene purH (BA_0298), UniProt Q81ZG8, EC 2.1.2.3, 3.5.4.10
  (6R)-10-formyltetrahydrofolate + 5-amino-1-(5-phospho-beta-D-ribosyl)imidazole-4-carboxamide = 5-formamido-1-(5-phospho-D-ribosyl)imidazole-4-carboxamide + (6S)-5,6,7,8-tetrahydrofolate [RHEA:22192]
  IMP + H2O = 5-formamido-1-(5-phospho-D-ribosyl)imidazole-4-carboxamide [RHEA:18445]
  Evidence for the pathway: by sequence model

Sub-pathway: IMP from 5-formamido-1-(5-phospho-D-ribosyl)imidazole-4-carboxamide
Step 1 of 1: Bifunctional purine biosynthesis protein PurH, gene purH (BA_0298), UniProt Q81ZG8, EC 2.1.2.3, 3.5.4.10
  (6R)-10-formyltetrahydrofolate + 5-amino-1-(5-phospho-beta-D-ribosyl)imidazole-4-carboxamide = 5-formamido-1-(5-phospho-D-ribosyl)imidazole-4-carboxamide + (6S)-5,6,7,8-tetrahydrofolate [RHEA:22192]
  IMP + H2O = 5-formamido-1-(5-phospho-D-ribosyl)imidazole-4-carboxamide [RHEA:18445]
  Evidence for the pathway: by sequence model
